Mir137 (MGI:MGI:2676822)
GO-CAM causal activity model. Organism: Mus musculus.

Annotated activities:
- Mir137 acts causally upstream of or within positive regulation of stem cell differentiation [PMID 20439489]
- Mir137 acts causally upstream of or within negative regulation of osteoblast differentiation [PMID 21628588]
- Mir137 acts causally upstream of or within cellular response to leukemia inhibitory factor [PMID 20439489]
- Mir137 acts causally upstream of or within long-term synaptic potentiation [PMID 25858512]
- Mir137 acts causally upstream of or within miRNA-mediated post-transcriptional gene silencing [PMID 20439489]
- Mir137 acts causally upstream of or within cellular response to amino acid stimulus (occurs in liver) [PMID 20548288]
- Mir137 acts causally upstream of or within cellular hyperosmotic salinity response [PMID 17028171]
- Mir137 acts causally upstream of or within negative regulation of gene expression [PMID 21628588]